16S rRNA (adenine(1408)-N(1))-methyltransferase
KEGG ortholog K18846
Symbol: npmA
EC: 2.1.1.180
